Organism: Homo sapiens

Regulation collected from pathway and interaction resources:
1. AR (Androgen receptor) regulates transcription of [this gene product] [HTRIdb; PMID 20610535]
2. Binding partners, no direction known: COX17 [DIP, IntAct, Lit-BM-17; PMID 18458339]

Intercellular roles and location: intracellular, transmembrane

Target: SCO1
Identifier: O75880
Protein name: Cytochrome c oxidase assembly factor SCO1